Organism: Coxiella burnetii (strain RSA 331 / Henzerling II)

Member: tRNA-cytidine(32) 2-sulfurtransferase, gene ttcA (COXBURSA331_A0868), UniProt A9NCM4, EC 2.8.1.-
  cytidine(32) in tRNA + S-sulfanyl-L-cysteinyl-[cysteine desulfurase] + AH2 + ATP => 2-thiocytidine(32) in tRNA + L-cysteinyl-[cysteine desulfurase] + A + AMP + diphosphate + H(+) [RHEA:57048]
  Cofactors: Mg(2+), [4Fe-4S] cluster
  Location: Cytoplasm
  Function: Catalyzes the ATP-dependent 2-thiolation of cytidine in position 32 of tRNA, to form 2-thiocytidine (s(2)C32). The sulfur atoms are provided by the cysteine/cysteine desulfurase (IscS) system.
  Evidence for the pathway: by sequence model

Pathway: tRNA modification in Coxiella burnetii (strain RSA 331 / Henzerling II).
